Subunit: USF1
Organism: Homo sapiens

Complexes listed under this subunit:
USF1 upstream stimulatory factor complex: USF1 x2 [ComplexPortal, PDB; PMID 14755292; PDB:1an4]